EC 1.1.1.100: 3-oxoacyl-[acyl-carrier-protein] reductase

Class: Oxidoreductases (EC 1.-.-.-) > Acting on the CH-OH group of donors (EC 1.1.-.-) > With NAD(+) or NADP(+) as acceptor (EC 1.1.1.-)
Reaction catalysed:
- a (3R)-hydroxyacyl-[ACP] + NADP(+) = a 3-oxoacyl-[ACP] + NADPH + H(+)
Rhea reactions: a (3R)-hydroxyacyl-[ACP] + NADP(+) = a 3-oxoacyl-[ACP] + NADPH + H(+) (RHEA:17397)
Comments:
- Exhibits a marked preference for [acyl-carrier-protein] derivatives over CoA derivatives as substrates.
Cofactors recorded on its proteins: pantetheine 4'-phosphate (1)
Pathways recorded on its proteins:
- Lipid metabolism; fatty acid biosynthesis (52)
- Lipid metabolism; mycolic acid biosynthesis (5)
- Secondary metabolite biosynthesis (4)
- Mycotoxin biosynthesis (3)
- Mycotoxin biosynthesis; aflatoxin biosynthesis (1)
- Lipid metabolism; rhamnolipid biosynthesis (1)
- Mycotoxin biosynthesis; sterigmatocystin biosynthesis (1)
- Mycotoxin biosynthesis; HC-toxin biosynthesis (1)

Swiss-Prot proteins (75 in 61 organisms):
- Aggregatibacter actinomycetemcomitans (Actinobacillus actinomycetemcomitans) (Haemophilus actinomycetemcomitans): fabG (P70720)
- Aquifex aeolicus (strain VF5): fabG (O67610)
- Arabidopsis thaliana (Mouse-ear cress): At1g24360 (P33207)
- Aspergillus nidulans (Emericella nidulans): fasA (P78615)
- Aspergillus nidulans (strain FGSC A4 / ATCC 38163 / CBS 112.46 / NRRL 194 / M139) (Emericella nidulans): atnF (Q5AV00), pkiB (Q5B7V0), stcJ (Q00681)
- Aspergillus oryzae (strain ATCC 42149 / RIB 40) (Yellow koji mold): oryfasA (Q2TXF0)
- Aspergillus parasiticus (strain ATCC 56775 / NRRL 5862 / SRRC 143 / SU-1): aflA (Q8TGA2)
- Bacillus subtilis (strain 168): fabG (P51831)
- Bos taurus (Bovine): CBR4 (A4IFA7), FASN (Q71SP7)
- Brassica napus (Rape): gbkr1 (Q93X62), bkr2 (Q93X67), bkr3 (Q949M3), bkr4 (Q949M2), bkr1 (Q93X68), P27582
- Buchnera aphidicola subsp. Acyrthosiphon pisum (strain APS) (Acyrthosiphon pisum symbiotic bacterium): fabG (P57432)
- Buchnera aphidicola subsp. Baizongia pistaciae (strain Bp): fabG (Q89AG9)
- Buchnera aphidicola subsp. Schizaphis graminum (strain Sg): fabG (Q8K9J5)
- Candida albicans (Yeast): FAS2 (P43098)
- Chlamydia muridarum (strain MoPn / Nigg): fabG (Q9PKF7)
- Chlamydia pneumoniae (Chlamydophila pneumoniae): fabG (Q9Z8P2)
- Chlamydia trachomatis serovar D (strain ATCC VR-885 / DSM 19411 / UW-3/Cx): fabG (P38004)
- Cochliobolus carbonum (Maize leaf spot fungus) (Bipolaris zeicola): TOXH (S5NIA2)
- Cuphea lanceolata (Cigar flower): CLKR27 (P28643)
- Dothistroma septosporum (Red band needle blight fungus) (Mycosphaerella pini): hexA (A7TUG9)
- Dothistroma septosporum (strain NZE10 / CBS 128990) (Red band needle blight fungus) (Mycosphaerella pini): hexA (M2YJJ3)
- Escherichia coli (strain K12): fabG (P0AEK2)
- Gallus gallus (Chicken): FASN (P12276)
- Gibberella zeae (strain ATCC MYA-4620 / CBS 123657 / FGSC 9075 / NRRL 31084 / PH-1) (Wheat head blight fungus) (Fusarium graminearum): FG00036 (I1R9A6)
- Haemophilus influenzae (strain ATCC 51907 / DSM 11121 / KW20 / Rd): fabG (P43713)
- Homo sapiens (Human): CBR4 (Q8N4T8), FASN (P49327)
- Lachancea kluyveri (Yeast) (Saccharomyces kluyveri): FAS2 (Q765N2)
- Lodderomyces parapsilosis (strain CDC 317 / ATCC MYA-4646) (Yeast) (Candida parapsilosis): FAS2 (G8BAW7)
- Monascus ruber (Mold): pigJ (A0A1D5AG16)
- Mus musculus (Mouse): Cbr4 (Q91VT4), Fasn (P19096)
- Mycobacterium avium: mabA (O07399)
- Mycobacterium bovis (strain ATCC BAA-935 / AF2122/97): mabA (P0A5Y5)
- Mycobacterium tuberculosis (strain ATCC 25618 / H37Rv): mabA (P9WGT3)
- Mycobacterium tuberculosis (strain CDC 1551 / Oshkosh): mabA (P9WGT2)
- Mycolicibacterium smegmatis (strain ATCC 700084 / mc(2)155) (Mycobacterium smegmatis): mabA (P71534)
- Penicillium patulum (Penicillium griseofulvum): FAS2 (P15368)
- Persea americana (Avocado): P27583
- Pseudomonas aeruginosa (strain ATCC 15692 / DSM 22644 / CIP 104116 / JCM 14847 / LMG 12228 / 1C / PRS 101 / PAO1): fabG (O54438), rhlG (Q9RPT1)
- Rattus norvegicus (Rat): Cbr4 (Q7TS56), Fasn (P12785)
- Rickettsia bellii (strain RML369-C): fabG (Q1RKB7)
- Rickettsia conorii (strain ATCC VR-613 / Malish 7): fabG (Q92GE0)
- Rickettsia felis (strain ATCC VR-1525 / URRWXCal2) (Rickettsia azadi): fabG (Q4UK62)
- Rickettsia prowazekii (strain Madrid E): fabG (P50941)
- Rickettsia typhi (strain ATCC VR-144 / Wilmington): fabG (Q68VY7)
- Saccharomyces cerevisiae (strain ATCC 204508 / S288c) (Baker's yeast): OAR1 (P35731), FAS2 (P19097)
- Salmonella typhi: fabG (P0A2D0)
- Salmonella typhimurium (strain LT2 / SGSC1412 / ATCC 700720): fabG (P0A2C9)
- Schizosaccharomyces pombe (strain 972 / ATCC 24843) (Fission yeast): oar2 (O42866), fas2 (Q10289)
- Shigella flexneri: fabG (P0AEK3)
- Staphylococcus aureus (strain COL): fabG (Q5HGK2)
- Staphylococcus aureus (strain MRSA252): fabG (Q6GHK4)
- Staphylococcus aureus (strain MSSA476): fabG (Q6G9Y2)
- Staphylococcus aureus (strain MW2): fabG (P0A0I0)
- Staphylococcus aureus (strain Mu50 / ATCC 700699): fabG (P0A0H9)
- Staphylococcus aureus (strain N315): fabG (P99093)
- Staphylococcus epidermidis (strain ATCC 12228 / FDA PCI 1200): fabG (Q8CPI3)
- Staphylococcus epidermidis (strain ATCC 35984 / DSM 28319 / BCRC 17069 / CCUG 31568 / BM 3577 / RP62A): fabG (Q5HPW0)
- Synechocystis sp. (strain ATCC 27184 / PCC 6803 / Kazusa): fabG (P73574)
- Thermotoga maritima (strain ATCC 43589 / DSM 3109 / JCM 10099 / NBRC 100826 / MSB8): fabG (Q9X248)
- Vibrio cholerae serotype O1 (strain ATCC 39315 / El Tor Inaba N16961): fabG (Q9KQH7)
- Vibrio harveyi (Beneckea harveyi): fabG (P55336)
